Organism: Yersinia pseudotuberculosis serotype O:1b (strain IP 31758)

Sub-pathway: pyridoxal 5'-phosphate from pyridoxamine 5'-phosphate
Step 1 of 1: Pyridoxine/pyridoxamine 5'-phosphate oxidase, gene pdxH (YpsIP31758_1772), UniProt A7FHL9, EC 1.4.3.5
  pyridoxamine 5'-phosphate + O2 + H2O = pyridoxal 5'-phosphate + H2O2 + NH4(+) [RHEA:15817]
  pyridoxine 5'-phosphate + O2 = pyridoxal 5'-phosphate + H2O2 [RHEA:15149]
  Cofactors: FMN
  Function: Catalyzes the oxidation of either pyridoxine 5'-phosphate (PNP) or pyridoxamine 5'-phosphate (PMP) into pyridoxal 5'-phosphate (PLP).
  Evidence for the pathway: by sequence model

Sub-pathway: pyridoxal 5'-phosphate from pyridoxine 5'-phosphate
Step 1 of 1: Pyridoxine/pyridoxamine 5'-phosphate oxidase, gene pdxH (YpsIP31758_1772), UniProt A7FHL9, EC 1.4.3.5
  pyridoxamine 5'-phosphate + O2 + H2O = pyridoxal 5'-phosphate + H2O2 + NH4(+) [RHEA:15817]
  pyridoxine 5'-phosphate + O2 = pyridoxal 5'-phosphate + H2O2 [RHEA:15149]
  Cofactors: FMN
  Function: Catalyzes the oxidation of either pyridoxine 5'-phosphate (PNP) or pyridoxamine 5'-phosphate (PMP) into pyridoxal 5'-phosphate (PLP).
  Evidence for the pathway: by sequence model

Pathway: pyridoxal 5'-phosphate salvage (cofactor metabolism) in Yersinia pseudotuberculosis serotype O:1b (strain IP 31758).
